Curated chemical-gene interactions, Comparative Toxicogenomics Database
Organism: Homo sapiens

Effects on cell and tissue processes:
- [aristolochic acid I affects cellular metabolic process] which results in increased abundance of the compound, in Kidney, Cell Line (PMID 33212167)

Compound: phosphopantothenic acid (MeSH C011988)
